Reaction: (2E,13Z)-eicosadienoyl-CoA (MNXM1101927) + H2O (WATER) = 3(S)-Hydroxy-13-Cis-Eicosenoyl Coenzyme A (MNXM1370947)
Mass and charge balanced.
Compounds:
- (2E,13Z)-eicosadienoyl-CoA (MNXM1101927; chebi:76562), C41H66N7O17P3S, charge -4, SMILES CCCCCC/C=C\CCCCCCCCC/C=C/C(=O)SCCNC(=O)CCNC(=O)[C@H](O)C(C)(C)COP(=O)([O-])OP(=O)([O-])OC[C@H]1O[C@@H](N2C=NC3=C2N=CN=C3N)[C@H](O)[C@@H]1OP(=O)([O-])[O-]
- H2O (WATER; mnx:WATER), H2O, charge 0, SMILES [H]O[H]
- 3(S)-Hydroxy-13-Cis-Eicosenoyl Coenzyme A (MNXM1370947; biggM:M00702), C41H68N7O18P3S, charge -4, SMILES CCCCCC/C=C\CCCCCCCCC[C@H](O)CC(=O)SCCNC(=O)CCNC(=O)[C@H](O)C(C)(C)COP(=O)([O-])OP(=O)([O-])OC[C@H]1O[C@@H](N2C=NC3=C2N=CN=C3N)[C@H](O)[C@@H]1OP(=O)([O-])[O-]

The same reaction in each source database:
- BiGG: H2O H2O + Trans,Cis-2,13-Eicosadienoyl Coenzyme A = 3(S)-Hydroxy-13-Cis-Eicosenoyl Coenzyme A
- BiGG: 3(S)-Hydroxy-13-Cis-Eicosenoyl Coenzyme A = H2O H2O + Trans,Cis-2,13-Eicosadienoyl Coenzyme A

Names: Very-Long-Chain (3R)-3-Hydroxyacyl Coenzyme A Dehydratase; Enoyl Coenzyme A Hydratase

Source identifiers: BiGG HMR_2344, BiGG HMR_3241
MetaNetX MNXR158502
